A drug group

## Class
  Hormonal agent
  DG01629  Adrenocorticotropic hormone (ACTH)

Name of this drug group: Giractide
KEGG drug group DG01344

## Members
  D09937  Giractide (INN)
  D09801  Giractide acetate (JAN)
